Organism: Drosophila melanogaster

Ligands in cell-cell communication lists:
Burs (Protein bursicon): listed by FlyPhoneDB, FlyPhoneDB2; other; high rank; annotation
Pburs (Protein partner of bursicon): listed by FlyPhoneDB, FlyPhoneDB2; other; high rank; annotation

Receptor: rk